Trim66 (MGI:MGI:2152406)
Organism: Mus musculus
Type: Gene Ontology causal activity model

Annotated activities:
- Trim66 has chromatin binding [direct assay: PMID 24105743]
- Trim66 has identical protein binding [physical interaction: PMID 15322135]
- Trim66 acts causally upstream of or within negative regulation of DNA-templated transcription [direct assay: PMID 15322135]
- Trim66 has protein binding; input Cbx1 [physical interaction: PMID 15322135]
- Trim66 has protein binding; input Cbx5 [physical interaction: PMID 15322135]
- Trim66 has protein binding; input Cbx3 [physical interaction: PMID 15322135]
- Trim66 has protein binding; input Thra [physical interaction: PMID 15322135]
Other statements:
- Trim66 (located in chromocenter) [direct assay: PMID 15322135]
- Trim66 (located in nucleus) [direct assay: PMID 15322135]